L-cysteinyl-[sulfatase] (cpd42401) in ModelSEED biochemistry

Consumed in:
- O2 + 2 Thiol + L-cysteinyl-[sulfatase] <=> H2O + H+ + H2S + an organic disulfide + 3-oxo-L-alanyl-[sulfatase] (rxn53087)
- H2O + S-Adenosyl-L-methionine + L-cysteinyl-[sulfatase] <=> L-Methionine + 2 H+ + H2S + 5'-Deoxyadenosine + 3-oxo-L-alanyl-[sulfatase] (rxn55088)